Tetrahydrofolate interconversion in Geobacter sp. (strain M21)

Class: One-carbon metabolism

Member: Serine hydroxymethyltransferase, gene glyA (GM21_1160), UniProt C6E348, EC 2.1.2.1
  (6R)-5,10-methylene-5,6,7,8-tetrahydrofolate + glycine + H2O = (6S)-5,6,7,8-tetrahydrofolate + L-serine [RHEA:15481]
  Cofactors: pyridoxal 5'-phosphate
  Location: Cytoplasm
  Evidence for the pathway: by sequence model
